Vehicle Emissions (part 4 of 15)
Homo sapiens, Comparative Toxicogenomics Database, MeSH D001335

- oxidized-L-alpha-1-palmitoyl-2-arachidonoyl-sn-glycero-3-phosphorylcholine promotes the reaction [Vehicle Emissions affects the expression of CSRNP1 mRNA] (PMID 17655762)
- Vehicle Emissions promotes the reaction [oxidized-L-alpha-1-palmitoyl-2-arachidonoyl-sn-glycero-3-phosphorylcholine affects the expression of CSRNP1 mRNA] (PMID 17655762)
- [Allergens co-treated with Vehicle Emissions] results in decreased expression of CTNNB1 mRNA (PMID 27283384)
- [Air Pollutants, Occupational results in increased abundance of Vehicle Emissions] which results in increased expression of CTR9 mRNA (PMID 27809917)
- oxidized-L-alpha-1-palmitoyl-2-arachidonoyl-sn-glycero-3-phosphorylcholine promotes the reaction [Vehicle Emissions affects the expression of CTSB mRNA] (PMID 17655762)
- Vehicle Emissions promotes the reaction [oxidized-L-alpha-1-palmitoyl-2-arachidonoyl-sn-glycero-3-phosphorylcholine affects the expression of CTSB mRNA] (PMID 17655762)
- [Vehicle Emissions results in increased abundance of Particulate Matter] which results in increased expression of CTSB mRNA (PMID 36877189)
- [Vehicle Emissions results in increased abundance of Particulate Matter] which results in increased expression of CTSL mRNA (PMID 36877189)
- [[Vehicle Emissions results in increased abundance of Particulate Matter] which co-treated with Allergens] results in increased expression of CTTNBP2 mRNA (PMID 38851342)
- [Vehicle Emissions results in increased abundance of Particulate Matter] which results in increased expression of CTTNBP2 mRNA (PMID 36877189)
- [Vehicle Emissions results in increased abundance of Particulate Matter] which results in decreased expression of CTU2 mRNA (PMID 36877189)
- [Vehicle Emissions results in increased abundance of Particulate Matter] which results in increased expression of CUL1 mRNA (PMID 36877189)
- [Vehicle Emissions results in increased abundance of Particulate Matter] which results in decreased expression of CUL4A mRNA (PMID 36877189)
- [Vehicle Emissions results in increased abundance of Particulate Matter] which results in increased expression of CUL4B mRNA (PMID 36877189)
- oxidized-L-alpha-1-palmitoyl-2-arachidonoyl-sn-glycero-3-phosphorylcholine promotes the reaction [Vehicle Emissions affects the expression of CWC27 mRNA] (PMID 17655762)
- Vehicle Emissions promotes the reaction [oxidized-L-alpha-1-palmitoyl-2-arachidonoyl-sn-glycero-3-phosphorylcholine affects the expression of CWC27 mRNA] (PMID 17655762)
- 2-methyl-2H-pyrazole-3-carboxylic acid (2-methyl-4-o-tolylazophenyl)amide inhibits the reaction [Vehicle Emissions results in decreased expression of CWH43 mRNA] (PMID 28655636)
- [Vehicle Emissions results in increased abundance of Particulate Matter] which results in increased expression of CXADR mRNA (PMID 36877189)
- [Air Pollutants results in increased abundance of Vehicle Emissions] which results in increased expression of CXCL1 mRNA (PMID 26039251)
- [Allergens co-treated with Vehicle Emissions] results in decreased expression of CXCL1 mRNA (PMID 27283384)
- oxidized-L-alpha-1-palmitoyl-2-arachidonoyl-sn-glycero-3-phosphorylcholine promotes the reaction [Vehicle Emissions affects the expression of CXCL1 mRNA] (PMID 17655762)
- Vehicle Emissions promotes the reaction [oxidized-L-alpha-1-palmitoyl-2-arachidonoyl-sn-glycero-3-phosphorylcholine affects the expression of CXCL1 mRNA] (PMID 17655762)
- [Vehicle Emissions results in increased abundance of Particulate Matter] which results in increased expression of CXCL1 mRNA (PMID 26039251)
- 2-methyl-2H-pyrazole-3-carboxylic acid (2-methyl-4-o-tolylazophenyl)amide inhibits the reaction [Vehicle Emissions results in decreased expression of CXCL10 mRNA] (PMID 28655636)
- Dermatophagoides pteronyssinus antigen p 1 promotes the reaction [Vehicle Emissions analog results in decreased expression of CXCL10 protein] (PMID 12023397)
- Egtazic Acid inhibits the reaction [Vehicle Emissions results in increased secretion of CXCL10 protein] (PMID 21245013)
- Vehicle Emissions inhibits the reaction [[Pam(3)CSK(4) peptide co-treated with Antigens, Bacterial co-treated with Poly I-C co-treated with Lipopolysaccharides co-treated with FSL-1 lipoprotein, synthetic co-treated with Imiquimod co-treated with Polyribonucleotides co-treated with ProMune] results in increased expression of CXCL10 protein] (PMID 28655636)
- 2-methyl-2H-pyrazole-3-carboxylic acid (2-methyl-4-o-tolylazophenyl)amide inhibits the reaction [Vehicle Emissions results in decreased expression of CXCL11 mRNA] (PMID 28655636)
- 2-methyl-2H-pyrazole-3-carboxylic acid (2-methyl-4-o-tolylazophenyl)amide inhibits the reaction [Vehicle Emissions results in increased expression of CXCL13 mRNA] (PMID 28655636)
- [Vehicle Emissions results in increased abundance of Particulate Matter] which results in increased expression of CXCL16 mRNA (PMID 36877189)
- [Air Pollutants results in increased abundance of Vehicle Emissions] which results in increased expression of CXCL2 mRNA (PMID 26039251)
- [Allergens co-treated with Vehicle Emissions] results in decreased expression of CXCL2 mRNA (PMID 27283384)
- [Vehicle Emissions results in increased abundance of Particulate Matter] which results in increased expression of CXCL2 mRNA (PMID 26039251)
- 2-(2-amino-3-methoxyphenyl)-4H-1-benzopyran-4-one inhibits the reaction [Vehicle Emissions analog results in increased secretion of CXCL8 protein] (PMID 10919993)
- 2-(2-amino-3-methoxyphenyl)-4H-1-benzopyran-4-one inhibits the reaction [Vehicle Emissions results in increased expression of CXCL8 protein] (PMID 16076765)
- 2-(4-morpholinyl)-8-phenyl-4H-1-benzopyran-4-one inhibits the reaction [Vehicle Emissions results in increased secretion of CXCL8 protein] (PMID 27295300)
- 2-methyl-2H-pyrazole-3-carboxylic acid (2-methyl-4-o-tolylazophenyl)amide inhibits the reaction [[Quartz co-treated with Vehicle Emissions] results in increased secretion of CXCL8 protein] (PMID 35189914)
- 2-methyl-2H-pyrazole-3-carboxylic acid (2-methyl-4-o-tolylazophenyl)amide inhibits the reaction [Vehicle Emissions promotes the reaction [Minerals results in increased secretion of CXCL8 protein]] (PMID 35189914)
- 2-methyl-2H-pyrazole-3-carboxylic acid (2-methyl-4-o-tolylazophenyl)amide inhibits the reaction [Vehicle Emissions results in increased secretion of CXCL8 protein] (PMID 35189914)
- 3-(4-methylphenylsulfonyl)-2-propenenitrile inhibits the reaction [Vehicle Emissions results in increased secretion of CXCL8 protein] (PMID 27295300)
- 4-(4-fluorophenyl)-2-(4-hydroxyphenyl)-5-(4-pyridyl)imidazole inhibits the reaction [Vehicle Emissions results in increased expression of CXCL8 mRNA] (PMID 21162728)
- Acetylcysteine inhibits the reaction [Vehicle Emissions results in increased expression of CXCL8 mRNA] (PMID 10202011, 11306435, 26160521)
- Acetylcysteine inhibits the reaction [Vehicle Emissions results in increased expression of CXCL8 protein] (PMID 16076765, 17922515, 22867088)
- Acetylcysteine inhibits the reaction [Vehicle Emissions results in increased secretion of CXCL8 mRNA] (PMID 10696066)
- Acetylcysteine inhibits the reaction [Vehicle Emissions results in increased secretion of CXCL8 protein] (PMID 10696066)
- [Air Pollutants results in increased abundance of Vehicle Emissions] which results in increased expression of CXCL8 mRNA (PMID 26039251, 35150043)
- [Allergens co-treated with Vehicle Emissions] results in decreased expression of CXCL8 mRNA (PMID 27283384)
- [Ascorbic Acid co-treated with neohesperidin co-treated with pycnogenols co-treated with Tocopherols co-treated with Hyaluronic Acid] inhibits the reaction [[Air Pollutants results in increased abundance of Vehicle Emissions] which results in increased expression of CXCL8 mRNA] (PMID 35150043)
- cobaltiprotoporphyrin promotes the reaction [Vehicle Emissions analog results in increased expression of CXCL8 mRNA] (PMID 25620054)
- Cytochalasin D inhibits the reaction [Vehicle Emissions results in increased expression of CXCL8 mRNA] (PMID 23670201)
- EGFR protein affects the reaction [Vehicle Emissions results in increased secretion of CXCL8 protein] (PMID 24555532)
- EM703 inhibits the reaction [Vehicle Emissions results in increased expression of CXCL8 mRNA] (PMID 23291319)
- Glutathione inhibits the reaction [[Vehicle Emissions analog co-treated with Dermatophagoides pteronyssinus antigen p 1] results in increased secretion of CXCL8 protein] (PMID 10919993)
- Glutathione inhibits the reaction [Vehicle Emissions analog results in increased secretion of CXCL8 protein] (PMID 10919993)
- GSTM1 mutant form promotes the reaction [Vehicle Emissions results in increased expression of CXCL8 protein] (PMID 22867088)
- N-(2(R)-2-(hydroxamidocarbonylmethyl)-4-methylpentanoyl)-L-tryptophan methylamide inhibits the reaction [Vehicle Emissions results in increased secretion of CXCL8 protein] (PMID 24555532)
- NQO1 protein inhibits the reaction [Vehicle Emissions analog results in increased expression of CXCL8 protein] (PMID 16905640)
- oxidized-L-alpha-1-palmitoyl-2-arachidonoyl-sn-glycero-3-phosphorylcholine promotes the reaction [Vehicle Emissions affects the expression of CXCL8 mRNA] (PMID 17655762)
- Ozone promotes the reaction [Vehicle Emissions results in increased expression of CXCL8 protein] (PMID 16819095)
- Particulate Matter inhibits the reaction [Vehicle Emissions results in increased expression of CXCL8 protein] (PMID 16076765)
- Polymyxin B inhibits the reaction [Vehicle Emissions results in increased secretion of CXCL8 protein] (PMID 18406506)
- prolinedithiocarbamate inhibits the reaction [Vehicle Emissions results in increased expression of CXCL8 mRNA] (PMID 10202011)
- prolinedithiocarbamate inhibits the reaction [Vehicle Emissions results in increased expression of CXCL8 protein] (PMID 16076765)
- prolinedithiocarbamate inhibits the reaction [Vehicle Emissions results in increased secretion of CXCL8 mRNA] (PMID 10696066)
- prolinedithiocarbamate inhibits the reaction [Vehicle Emissions results in increased secretion of CXCL8 protein] (PMID 10696066)
- pyrazolanthrone inhibits the reaction [Vehicle Emissions results in increased expression of CXCL8 protein] (PMID 16076765)
- pyrrolidine dithiocarbamic acid inhibits the reaction [Vehicle Emissions results in increased expression of CXCL8 mRNA] (PMID 11306435)
- [Quartz co-treated with Vehicle Emissions] results in increased expression of CXCL8 mRNA (PMID 35189914)
- [Quartz co-treated with Vehicle Emissions] results in increased secretion of CXCL8 protein (PMID 35189914)
- RELA mutant form inhibits the reaction [Vehicle Emissions results in increased expression of CXCL8 mRNA] (PMID 21162728)
- RTKI cpd inhibits the reaction [Vehicle Emissions results in increased secretion of CXCL8 protein] (PMID 24555532)
- SB 203580 inhibits the reaction [Vehicle Emissions analog results in increased secretion of CXCL8 protein] (PMID 10919993)
- SB 203580 inhibits the reaction [Vehicle Emissions results in increased expression of CXCL8 mRNA] (PMID 11306435)
- SB 203580 inhibits the reaction [Vehicle Emissions results in increased expression of CXCL8 protein] (PMID 16076765)
- SB 203580 inhibits the reaction [Vehicle Emissions results in increased secretion of CXCL8 protein] (PMID 27295300)
- SB 203580 promotes the reaction [2-(2-amino-3-methoxyphenyl)-4H-1-benzopyran-4-one inhibits the reaction [Vehicle Emissions analog results in decreased secretion of CXCL8 protein]] (PMID 10919993)
- sulforaphane inhibits the reaction [Vehicle Emissions analog results in increased expression of CXCL8 protein] (PMID 16905640)
- Thiourea inhibits the reaction [Vehicle Emissions results in increased expression of CXCL8 mRNA] (PMID 26160521)
- tin protoporphyrin IX promotes the reaction [Vehicle Emissions analog results in increased expression of CXCL8 mRNA] (PMID 25620054)
- [Vehicle Emissions analog co-treated with Dermatophagoides pteronyssinus antigen p 1] results in increased expression of CXCL8 mRNA (PMID 10919993)
- [Vehicle Emissions analog co-treated with Dermatophagoides pteronyssinus antigen p 1] results in increased secretion of CXCL8 protein (PMID 10919993)
- Vehicle Emissions analog promotes the reaction [Histamine results in increased secretion of CXCL8 protein] (PMID 10051702)
- [Vehicle Emissions co-treated with lipopolysaccharide, E. coli O26-B6] results in decreased expression of CXCL8 mRNA (PMID 29594315)
- [Vehicle Emissions co-treated with Minerals] results in increased expression of CXCL8 mRNA (PMID 35189914)
- Vehicle Emissions inhibits the reaction [gardiquimod results in increased expression of CXCL8 protein] (PMID 23236439)
- Vehicle Emissions inhibits the reaction [Lipopolysaccharides results in increased expression of CXCL8 protein] (PMID 23236439)
- Vehicle Emissions promotes the reaction [Minerals results in increased expression of CXCL8 mRNA] (PMID 35189914)
- Vehicle Emissions promotes the reaction [Minerals results in increased secretion of CXCL8 protein] (PMID 35189914)
- Vehicle Emissions promotes the reaction [oxidized-L-alpha-1-palmitoyl-2-arachidonoyl-sn-glycero-3-phosphorylcholine affects the expression of CXCL8 mRNA] (PMID 17655762)
- Vehicle Emissions promotes the reaction [Poly I-C results in increased expression of CXCL8] (PMID 24709138)
- Vehicle Emissions promotes the reaction [Poly I-C results in increased secretion of CXCL8 protein] (PMID 26160521)
- Vehicle Emissions promotes the reaction [Quartz results in increased expression of CXCL8 mRNA] (PMID 35189914)
- Vehicle Emissions promotes the reaction [Quartz results in increased secretion of CXCL8 protein] (PMID 35189914)
- [Vehicle Emissions results in increased abundance of Particulate Matter] which results in increased expression of CXCL8 mRNA (PMID 26039251, 29716632)
- [Vehicle Emissions results in increased abundance of Particulate Matter] which results in increased secretion of CXCL8 protein (PMID 29716632)
- [Vehicle Emissions results in increased abundance of Soot] which results in decreased secretion of CXCL8 protein (PMID 35736886)
- [Vehicle Emissions results in increased abundance of Soot] which results in increased expression of CXCL8 mRNA (PMID 35736886)
- Vehicle Emissions results in increased expression of and results in increased secretion of CXCL8 protein (PMID 27190060, 27295300, 30081072)
- Vitamin E inhibits the reaction [Vehicle Emissions results in increased expression of CXCL8 protein] (PMID 16076765)
- 2-methyl-2H-pyrazole-3-carboxylic acid (2-methyl-4-o-tolylazophenyl)amide inhibits the reaction [Vehicle Emissions results in decreased expression of CYBRD1 mRNA] (PMID 28655636)
- [Vehicle Emissions results in increased abundance of Particulate Matter] which results in decreased expression of CYCS mRNA (PMID 36877189)
- [Air Pollutants results in increased abundance of Vehicle Emissions] which results in increased expression of CYP17A1 mRNA (PMID 26039251)
- [Vehicle Emissions results in increased abundance of Particulate Matter] which results in increased expression of CYP17A1 mRNA (PMID 26039251)
- 2-methyl-2H-pyrazole-3-carboxylic acid (2-methyl-4-o-tolylazophenyl)amide inhibits the reaction [Vehicle Emissions results in increased expression of CYP1A1 mRNA] (PMID 26160521, 26621329, 28655636)
- 4-(4-fluorophenyl)-2-(4-hydroxyphenyl)-5-(4-pyridyl)imidazole inhibits the reaction [Vehicle Emissions results in increased expression of CYP1A1 mRNA] (PMID 21162728)
- 6,2',4'-trimethoxyflavone inhibits the reaction [Vehicle Emissions results in increased expression of CYP1A1 mRNA] (PMID 26160521)
- [Air Pollutants results in increased abundance of Vehicle Emissions] which results in increased expression of CYP1A1 mRNA (PMID 26039251)
- alpha-naphthoflavone inhibits the reaction [Vehicle Emissions results in increased expression of CYP1A1 mRNA] (PMID 21162728)
- Luteolin inhibits the reaction [Vehicle Emissions analog results in increased expression of CYP1A1 mRNA] (PMID 16263508)
- N-(2-(3H-indol-3-yl)ethyl)-9-isopropyl-2-(5-methyl-3-pyridyl)purin-6-amine inhibits the reaction [Vehicle Emissions results in increased expression of CYP1A1] (PMID 27869817)
- [Quartz co-treated with Vehicle Emissions] results in increased expression of CYP1A1 mRNA (PMID 35189914)
- [Vehicle Emissions co-treated with Minerals] results in increased expression of CYP1A1 mRNA (PMID 35189914)
- Vehicle Emissions promotes the reaction [Quartz results in increased expression of CYP1A1 mRNA] (PMID 35189914)
- [Vehicle Emissions results in increased abundance of Particulate Matter] which affects the expression of CYP1A1 mRNA (PMID 28264691)
- [Vehicle Emissions results in increased abundance of Particulate Matter] which results in increased expression of CYP1A1 mRNA (PMID 26039251, 30010986, 38156290)
- 2-methyl-2H-pyrazole-3-carboxylic acid (2-methyl-4-o-tolylazophenyl)amide inhibits the reaction [Vehicle Emissions results in increased expression of CYP1B1 mRNA] (PMID 28655636)
- [Benzo(a)pyrene co-treated with Vehicle Emissions] results in decreased expression of CYP1B1 protein (PMID 20435083)
- [Quartz co-treated with Vehicle Emissions] results in increased expression of CYP1B1 mRNA (PMID 35189914)
- [Vehicle Emissions co-treated with dibenzo(a,l)pyrene] results in increased expression of CYP1B1 mRNA (PMID 17612574)
- [Vehicle Emissions co-treated with Minerals] results in increased expression of CYP1B1 mRNA (PMID 35189914)
- Vehicle Emissions promotes the reaction [Quartz results in increased expression of CYP1B1 mRNA] (PMID 35189914)
- [Vehicle Emissions results in increased abundance of Particulate Matter] which results in decreased expression of CYP1B1 mRNA (PMID 36877189)
- [Vehicle Emissions results in increased abundance of Particulate Matter] which results in increased expression of CYP1B1 mRNA (PMID 29751765, 38156290)
- [Vehicle Emissions results in increased abundance of Particulate Matter] which results in increased expression of CYP2U1 mRNA (PMID 36877189)
- [Air Pollutants results in increased abundance of Vehicle Emissions] which results in increased expression of CYP3A4 mRNA (PMID 26039251)
- [Vehicle Emissions results in increased abundance of Particulate Matter] which results in increased expression of CYP3A4 mRNA (PMID 26039251)
- [Vehicle Emissions results in increased abundance of Particulate Matter] which results in decreased expression of CYP4B1 mRNA (PMID 38156290)
- 2-methyl-2H-pyrazole-3-carboxylic acid (2-methyl-4-o-tolylazophenyl)amide inhibits the reaction [Vehicle Emissions results in increased expression of CYP4F12 mRNA] (PMID 28655636)
- oxidized-L-alpha-1-palmitoyl-2-arachidonoyl-sn-glycero-3-phosphorylcholine promotes the reaction [Vehicle Emissions affects the expression of CYP51A1 mRNA] (PMID 17655762)
- Vehicle Emissions promotes the reaction [oxidized-L-alpha-1-palmitoyl-2-arachidonoyl-sn-glycero-3-phosphorylcholine affects the expression of CYP51A1 mRNA] (PMID 17655762)
- 2-methyl-2H-pyrazole-3-carboxylic acid (2-methyl-4-o-tolylazophenyl)amide inhibits the reaction [Vehicle Emissions results in increased expression of CYTOR mRNA] (PMID 28655636)
- [Vehicle Emissions results in increased abundance of Particulate Matter] which results in decreased expression of D2HGDH mRNA (PMID 36877189)
- [[Vehicle Emissions results in decreased abundance of Particulate Matter] which co-treated with Allergens] results in increased expression of DAAM2 mRNA (PMID 38851342)
- [Vehicle Emissions results in increased abundance of Particulate Matter] which results in increased expression of DAG1 mRNA (PMID 36877189)
- oxidized-L-alpha-1-palmitoyl-2-arachidonoyl-sn-glycero-3-phosphorylcholine promotes the reaction [Vehicle Emissions affects the expression of DAGLB mRNA] (PMID 17655762)
- Vehicle Emissions promotes the reaction [oxidized-L-alpha-1-palmitoyl-2-arachidonoyl-sn-glycero-3-phosphorylcholine affects the expression of DAGLB mRNA] (PMID 17655762)
- oxidized-L-alpha-1-palmitoyl-2-arachidonoyl-sn-glycero-3-phosphorylcholine promotes the reaction [Vehicle Emissions affects the expression of DAP3 mRNA] (PMID 17655762)
- Vehicle Emissions promotes the reaction [oxidized-L-alpha-1-palmitoyl-2-arachidonoyl-sn-glycero-3-phosphorylcholine affects the expression of DAP3 mRNA] (PMID 17655762)
- oxidized-L-alpha-1-palmitoyl-2-arachidonoyl-sn-glycero-3-phosphorylcholine promotes the reaction [Vehicle Emissions affects the expression of DAPK3 mRNA] (PMID 17655762)
- Vehicle Emissions promotes the reaction [oxidized-L-alpha-1-palmitoyl-2-arachidonoyl-sn-glycero-3-phosphorylcholine affects the expression of DAPK3 mRNA] (PMID 17655762)
- [Vehicle Emissions results in increased abundance of Particulate Matter] which results in decreased expression of DAZAP1 mRNA (PMID 36877189)
- [Vehicle Emissions results in increased abundance of Particulate Matter] which results in increased expression of DCAF17 mRNA (PMID 36877189)
- [Vehicle Emissions results in increased abundance of Particulate Matter] which results in increased expression of DCAF4 mRNA (PMID 36877189)
- [Vehicle Emissions results in increased abundance of Particulate Matter] which results in increased expression of DCLK1 mRNA (PMID 36877189)
- [Vehicle Emissions results in increased abundance of Particulate Matter] which results in decreased expression of DCTN1 mRNA (PMID 36877189)
- oxidized-L-alpha-1-palmitoyl-2-arachidonoyl-sn-glycero-3-phosphorylcholine promotes the reaction [Vehicle Emissions affects the expression of DCTN6 mRNA] (PMID 17655762)
- Vehicle Emissions promotes the reaction [oxidized-L-alpha-1-palmitoyl-2-arachidonoyl-sn-glycero-3-phosphorylcholine affects the expression of DCTN6 mRNA] (PMID 17655762)
- [Vehicle Emissions results in increased abundance of Particulate Matter] which results in decreased expression of DCTPP1 mRNA (PMID 36877189)
- [Vehicle Emissions results in increased abundance of Particulate Matter] which results in increased expression of DDHD2 mRNA (PMID 36877189)
- 2-methyl-2H-pyrazole-3-carboxylic acid (2-methyl-4-o-tolylazophenyl)amide inhibits the reaction [Vehicle Emissions results in decreased expression of DDIT3 mRNA] (PMID 28655636)
- oxidized-L-alpha-1-palmitoyl-2-arachidonoyl-sn-glycero-3-phosphorylcholine promotes the reaction [Vehicle Emissions affects the expression of DDIT3 mRNA] (PMID 17655762)
- TRPV1 protein mutant form promotes the reaction [Vehicle Emissions results in increased expression of DDIT3 mRNA] (PMID 36847817)
- Vehicle Emissions promotes the reaction [oxidized-L-alpha-1-palmitoyl-2-arachidonoyl-sn-glycero-3-phosphorylcholine affects the expression of DDIT3 mRNA] (PMID 17655762)
- [Vehicle Emissions results in increased abundance of Particulate Matter] which results in decreased expression of DDR1 mRNA (PMID 36877189)
- [Vehicle Emissions results in increased abundance of Particulate Matter] which affects the expression of DDX1 mRNA (PMID 36877189)
- [Vehicle Emissions results in increased abundance of Particulate Matter] which affects the expression of DDX3X mRNA (PMID 36877189)
- [Air Pollutants, Occupational results in increased abundance of Vehicle Emissions] which results in increased expression of DDX3Y mRNA (PMID 27809917)
- [Vehicle Emissions results in increased abundance of Particulate Matter] which results in increased expression of DDX3Y mRNA (PMID 36877189)
- oxidized-L-alpha-1-palmitoyl-2-arachidonoyl-sn-glycero-3-phosphorylcholine promotes the reaction [Vehicle Emissions affects the expression of DEDD2 mRNA] (PMID 17655762)
- Vehicle Emissions promotes the reaction [oxidized-L-alpha-1-palmitoyl-2-arachidonoyl-sn-glycero-3-phosphorylcholine affects the expression of DEDD2 mRNA] (PMID 17655762)
- [Vehicle Emissions results in increased abundance of Particulate Matter] which results in decreased expression of DEDD2 mRNA (PMID 36877189)
- [Vehicle Emissions results in increased abundance of Particulate Matter] which results in increased expression of DEF8 mRNA (PMID 36877189)
- 2-methyl-2H-pyrazole-3-carboxylic acid (2-methyl-4-o-tolylazophenyl)amide inhibits the reaction [Vehicle Emissions results in decreased expression of DEFB4B mRNA] (PMID 28655636)
- [Vehicle Emissions results in increased abundance of Particulate Matter] which results in increased expression of DENND4A mRNA (PMID 36877189)
- 2-methyl-2H-pyrazole-3-carboxylic acid (2-methyl-4-o-tolylazophenyl)amide inhibits the reaction [Vehicle Emissions results in increased expression of DESI2 mRNA] (PMID 28655636)
- oxidized-L-alpha-1-palmitoyl-2-arachidonoyl-sn-glycero-3-phosphorylcholine promotes the reaction [Vehicle Emissions affects the expression of DFFA mRNA] (PMID 17655762)
- Vehicle Emissions promotes the reaction [oxidized-L-alpha-1-palmitoyl-2-arachidonoyl-sn-glycero-3-phosphorylcholine affects the expression of DFFA mRNA] (PMID 17655762)
- [Vehicle Emissions results in increased abundance of Particulate Matter] which results in decreased expression of DHRS9 mRNA (PMID 36877189)
- [Vehicle Emissions results in increased abundance of Particulate Matter] which results in increased expression of DHX30 mRNA (PMID 36877189)
- [Vehicle Emissions results in increased abundance of Particulate Matter] which results in increased expression of DHX35 mRNA (PMID 36877189)
- 2-methyl-2H-pyrazole-3-carboxylic acid (2-methyl-4-o-tolylazophenyl)amide inhibits the reaction [Vehicle Emissions results in decreased expression of DIABLO mRNA] (PMID 28655636)
- [Vehicle Emissions results in increased abundance of Particulate Matter] which results in increased expression of DIABLO mRNA (PMID 36877189)
- [Vehicle Emissions results in increased abundance of Particulate Matter] which results in decreased expression of DICER1 mRNA (PMID 36877189)
- 2-methyl-2H-pyrazole-3-carboxylic acid (2-methyl-4-o-tolylazophenyl)amide inhibits the reaction [Vehicle Emissions results in decreased expression of DICER1-AS1 mRNA] (PMID 28655636)
- [Vehicle Emissions results in increased abundance of Particulate Matter] which results in decreased expression of DIMT1 mRNA (PMID 36877189)
- [Vehicle Emissions results in increased abundance of Particulate Matter] which results in increased expression of DIP2A mRNA (PMID 36877189)
- [Vehicle Emissions results in increased abundance of Particulate Matter] which results in decreased expression of DISC1 mRNA (PMID 36877189)
- [[Vehicle Emissions results in increased abundance of Particulate Matter] which co-treated with Allergens] results in increased expression of DKC1 mRNA (PMID 38851342)
- [Vehicle Emissions results in increased abundance of Particulate Matter] which results in decreased expression of DKK1 mRNA (PMID 38156290)
- [Vehicle Emissions results in increased abundance of Particulate Matter] which results in increased expression of DLAT mRNA (PMID 36877189)
- oxidized-L-alpha-1-palmitoyl-2-arachidonoyl-sn-glycero-3-phosphorylcholine promotes the reaction [Vehicle Emissions affects the expression of DLC1 mRNA] (PMID 17655762)
- Vehicle Emissions promotes the reaction [oxidized-L-alpha-1-palmitoyl-2-arachidonoyl-sn-glycero-3-phosphorylcholine affects the expression of DLC1 mRNA] (PMID 17655762)
- [Vehicle Emissions results in increased abundance of Particulate Matter] which results in decreased expression of DLD mRNA (PMID 36877189)
- [Vehicle Emissions results in increased abundance of Particulate Matter] which results in increased expression of DLG1 mRNA (PMID 36877189)
- [Vehicle Emissions results in increased abundance of Particulate Matter] which results in decreased expression of DMD mRNA (PMID 36877189)
- [Vehicle Emissions results in increased abundance of Particulate Matter] which results in increased expression of DMXL2 mRNA (PMID 36877189)
- 2-methyl-2H-pyrazole-3-carboxylic acid (2-methyl-4-o-tolylazophenyl)amide inhibits the reaction [Vehicle Emissions results in increased expression of DNAAF11 mRNA] (PMID 28655636)
- [Vehicle Emissions results in increased abundance of Particulate Matter] which results in increased expression of DNAH11 mRNA (PMID 36877189)
- oxidized-L-alpha-1-palmitoyl-2-arachidonoyl-sn-glycero-3-phosphorylcholine promotes the reaction [Vehicle Emissions affects the expression of DNAJA1 mRNA] (PMID 17655762)
- Vehicle Emissions promotes the reaction [oxidized-L-alpha-1-palmitoyl-2-arachidonoyl-sn-glycero-3-phosphorylcholine affects the expression of DNAJA1 mRNA] (PMID 17655762)
- oxidized-L-alpha-1-palmitoyl-2-arachidonoyl-sn-glycero-3-phosphorylcholine promotes the reaction [Vehicle Emissions affects the expression of DNAJA2 mRNA] (PMID 17655762)
- Vehicle Emissions promotes the reaction [oxidized-L-alpha-1-palmitoyl-2-arachidonoyl-sn-glycero-3-phosphorylcholine affects the expression of DNAJA2 mRNA] (PMID 17655762)
- oxidized-L-alpha-1-palmitoyl-2-arachidonoyl-sn-glycero-3-phosphorylcholine promotes the reaction [Vehicle Emissions affects the expression of DNAJA4 mRNA] (PMID 17655762)
- Vehicle Emissions promotes the reaction [oxidized-L-alpha-1-palmitoyl-2-arachidonoyl-sn-glycero-3-phosphorylcholine affects the expression of DNAJA4 mRNA] (PMID 17655762)
- oxidized-L-alpha-1-palmitoyl-2-arachidonoyl-sn-glycero-3-phosphorylcholine promotes the reaction [Vehicle Emissions affects the expression of DNAJB1 mRNA] (PMID 17655762)
- Vehicle Emissions promotes the reaction [oxidized-L-alpha-1-palmitoyl-2-arachidonoyl-sn-glycero-3-phosphorylcholine affects the expression of DNAJB1 mRNA] (PMID 17655762)
- oxidized-L-alpha-1-palmitoyl-2-arachidonoyl-sn-glycero-3-phosphorylcholine promotes the reaction [Vehicle Emissions affects the expression of DNAJB11 mRNA] (PMID 17655762)
